LEU2 (SGD:S000000523)
Organism: Saccharomyces cerevisiae S288C
Type: Gene Ontology causal activity model

Annotated activities:
- LEU2 has 3-isopropylmalate dehydrogenase activity [mutant phenotype: PMID 6297759]
- LEU2 acts in glyoxylate cycle [mutant phenotype: PMID 23642236]
- LEU2 acts in L-leucine biosynthetic process [mutant phenotype: PMID 6297759]
Other statements:
- LEU2 (located in cytosol) [direct assay: PMID 4355481]